Mgmt (MGI:MGI:96977)
GO-CAM causal activity model. Organism: Mus musculus.

Annotated activities:
- Mgmt has methyltransferase activity [PMID 1554415]
- Mgmt acts causally upstream of or within DNA alkylation repair [PMID 1554415]
- Mgmt acts causally upstream of or within obsolete regulation of cysteine-type endopeptidase activity [PMID 13679151]
- Mgmt acts causally upstream of or within DNA repair [PMID 13679151]
- Mgmt acts causally upstream of or within DNA damage response [PMID 9560238]